lrp6, low density lipoprotein receptor-related protein 6 (Danio rerio)
============================================================

Lipid-related gene in the LIPID MAPS Proteome Database (LMP012297). Gene ID 100003877. UniProt B5L5I6.

GO component: integral component of membrane (IEA)
Domains: Epidermal growth factor-like domain; LDLR class B repeat; Low density lipoprotein receptor-related protein, 5/6; Low-density lipoprotein (LDL) receptor class A repeat; Low-density lipoprotein (LDL) receptor class A, conserved site; Six-bladed beta-propeller, TolB-like